Apoa5, apolipoprotein A-V (Rattus norvegicus)
=============================================

Lipid-related gene in the LIPID MAPS Proteome Database (LMP012906). Gene ID 140638. UniProt Q9QUH3.

Synonyms: apo-AV; apoA-V;
Alternate names: apolipoprotein A-V; apolipoprotein A5; regeneration-associated protein 3;
Map Location: 8q23
Summary: member of the apolipoprotein family; expression increases during liver regeneration [RGD, Feb 2006]
Function: Minor apolipoprotein mainly associated with HDL and to a lesser extent with VLDL. May also be associated with chylomicrons. Important determinant of plasma triglyceride (TG) levels by both being a potent stimulator of apo-CII lipoprotein lipase (LPL) TG hydrolysis and a inhibitor of the hepatic VLDL-TG production rate (without affecting the VLDL-apoB production rate). Activates poorly lecithin:cholesterol acyltransferase (LCAT) and does not enhance efflux of cholesterol from macrophages (By similarity)
Induction: Induced in early phase of liver regeneration. Expression is maximally increased 6 hours after partial hepatectomy, both at the liver RNA level and at the plasma protein level
Ptm: Phosphorylation sites are present in the extracellular medium
Similarity: Belongs to the apolipoprotein A1/A4/E family
Subcellular Location: Secreted.
Subunit: Interacts with GPIHBP1
Tissue Specificity: Liver
KEGG pathways: PPAR signaling pathway
Reactome pathways: Chylomicron-mediated lipid transport; Fatty acid, triacylglycerol, and ketone body metabolism; Lipid digestion, mobilization, and transport; Lipoprotein metabolism; Metabolism; Metabolism of lipids and lipoproteins; PPARA activates gene expression; Regulation of lipid metabolism by Peroxisome proliferator-activated receptor alpha (PPARalpha)
GO function: heparin binding (IEA); lipoprotein lipase activator activity (IEA); phosphatidylcholine binding (IEA)
GO process: cholesterol homeostasis (IEA); lipid transport (IMP); lipoprotein metabolic process (IEA); organ regeneration (IEP); positive regulation of fatty acid biosynthetic process (IEA); positive regulation of lipoprotein lipase activity (IEA); positive regulation of triglyceride catabolic process (IEA); positive regulation of very-low-density lipoprotein particle remodeling (IEA); response to hormone (IEP); tissue regeneration (IEA); triglyceride catabolic process (IEA); triglyceride homeostasis (IEA); triglyceride-rich lipoprotein particle remodeling (IEA)
GO component: chylomicron (IEA); extracellular space (IDA); high-density lipoprotein particle (IEA); very-low-density lipoprotein particle (IEA)
Domains: Apolipoprotein A/E